Reaction: succinyl-CoA (MNXM1104774) + H(+) (MNXM1) + glycine (MNXM29) = CO2 (MNXM13) + 5-aminolevulinate (MNXM405) + CoA (MNXM727276)
Mass and charge balanced.

The same reaction in each source database:
- BiGG: 5-Amino-4-oxopentanoate + CO2 CO2 + Coenzyme A = Glycine + H+ + Succinyl-CoA
- KEGG: Succinyl-CoA + Glycine <=> 5-Aminolevulinate + CoA + CO2
- MetaCyc: H+ + glycine + succinyl-CoA => CO2 + coenzyme A + 5-aminolevulinate
- Rhea: succinyl-CoA + glycine + H(+) = 5-aminolevulinate + CO2 + CoA
- ModelSEED: Glycine + H+ + Succinyl-CoA = CoA + CO2 + 5-Aminolevulinate
- VMH: h + Succinyl-CoA + Glycine => Carbon dioxide + Coenzyme A + 5-Amino-4-oxopentanoate
- VMH: h + Glycine + Succinyl-CoA => Coenzyme A + Carbon dioxide + 5-Amino-4-oxopentanoate

Names: 5 aminolevulinate synthase; succinyl-CoA:glycine C-succinyltransferase (decarboxylating); 5-aminolevulinate synthase; 5-aminolevulinate synthetase; 5-aminolevulinic acid synthetase; ALA synthase; ALA synthetase; ALAS; R00830; alpha-aminolevulinic acid synthase; aminolevulinate synthase; aminolevulinate synthetase; aminolevulinic acid synthase; aminolevulinic acid synthetase; aminolevulinic synthetase; delta-aminolevulinate synthase; delta-aminolevulinate synthetase; delta-aminolevulinic acid synthase; delta-aminolevulinic acid synthetase; delta-aminolevulinic synthetase; 5-aminolevulinate synthase, mitochondrial; HEM1
EC numbers: 2.3.1.37 (5-aminolevulinate synthase)
Source identifiers: BiGG ALAS, BiGG ALASm, KEGG R00830, MetaCyc 5-AMINOLEVULINIC-ACID-SYNTHASE-RXN, Rhea 12921, ModelSEED rxn00599, ModelSEED rxn30135, VMH ALAS, VMH ALASm
MetaNetX MNXR190650
